MNXR111301: R07708

Reaction: (9S,10S)-9,10-dihydrophenanthrene-9,10-diol = 9-phenanthrol + H2O
Mass and charge balanced.

The same reaction in each source database:
- KEGG R07708: trans-9(S),10(S)-Dihydrodiolphenanthrene <=> 9-Hydroxyphenanthrene + H2O
- ModelSEED rxn07522 (R07708): trans-9(S),10(S)-Dihydrodiolphenanthrene = H2O + 9-Phenanthrol
